anandamide degradation

Organism: Homo sapiens
Source: HumanCyc 17.1

Reaction steps:
1. H2O + anandamide => arachidonate + ethanolamine (EC 3.5.1.99; RXN6666-2)
   enzyme: Fatty-acid amide hydrolase 2, encoded by FAAH2
   enzyme: anandamide amidohydrolase, encoded by FAAH; inhibited by linoleoyl ethanolamide (competitive); located in membrane; evidence: experimental, PMID 9122178, 9822713. Note: The reversability of the reaction was shown by demonstrating anandamide synthase activity of the enzyme from human brain. Hydroxylated anandamide derivatives were competitive inhibitors of this enzyme. [PMID 9822713]. The recombinant protein has been expressed by transient transfection of COS-7 cells and its activity was demonstrated [PMID 9122178]. FAAH encodes the integral membrane enzyme fatty acid amide hydrolase. FAAH is responsible for the hydrolysis of a number of primary and secondary fatty acid amides, including the neuromodulatory compounds anandamide and oleamide. The molecular weight of the enzyme from human brain was determined by SDS-PAGE [PMID 9822713]. The subunit composition of the native human enzyme has not been reported. However, the crystal structure of a truncated, active form of the recombinant rat enzyme has been determined and it was shown to be a homodimer [PMID 12459591]. Immunohistochemical studies of the distribution of this enzyme in the human central nervous system localized it to cell populations that included cortical pyramidal neurons, subcortical white matter astrocytes, striatal and striatoefferent projecting neurons, hypothalamic nuclei, midbrain nuclei, granular and molecular layers of the cerebellum, Purkinje neurons, dentate cerebellar nucleus, and inferior olivary nuclei [PMID 12008024].

Genes (2): FAAH2, FAAH

Identifier: PWY6666-1
Pathway class: Fatty Acid and Lipid Degradation
Evidence: computational, experimental
References: PMID 16402900, 12843414

Summary:
Anandamide, a member of the endocannabinoid class of signaling lipids, is the amide of ethanolamine and arachidonate. It is part of the endocannabinoid system, a neural signaling pathway consisting of endogenous cannabinoids (endocannabinoids), cannabinoid receptors, and the enzymes that biosynthesize and degrade endocannabinoids. Studies suggest that the function of the endocannabinoid system is related to pain modulation, the immune system, neuroprotection, and addiction. Models have been proposed for endocannabinoid regulation of endogenous reward mechanisms in the brain. Anandamide is biosynthesized in the membrane from the phospholipid precursor N-arachidonoylphosphatidylethanolamine. Calcium activated phospholipase D releases it into the synapse. Anandamide is thought to interact with the G-protein coupled CB1 cannabinoid receptor in the central nervous system. Activation of CB1 receptors by enodcannabinoids (or by exogenous cannabinoids) suppresses neurotransmission. Its action at the CB1 receptor is terminated by a comnbination of transport (by an as yet unidentified mechanism), followed by hydrolysis by fatty acid amino hydrolase (FAAH). This enzyme has been studied as a potential therapeutic target and inhibitors of its activity have been developed. FAAH knockout mice have been produced that show CB1-dependent behavioral responses [PMID 11470906]. A single nucleotide polymorphism in the human gene encoding FAAH has been found to be strongly associated with drug and alcohol abuse [PMID 12060782]. This polymorphism results in an enzyme with increased sensitivity to proteolysis. The arachidonate product of the enzyme can be oxidized as shown by the pathway link, or it can be converted to biologically active eicosanoids (prostaglandins, prostacyclins, thromboxanes, leukotrienes, and lipoxins). Ethanolamine can be used in the biosynthesis of phosphatidylethanolamine, as shown by the pathway link. In [PMID 16314570, 12459591] and reviewed in [PMID 16402900, 12843414, 15936806].
